OAZ1 (Homo sapiens): relations recorded in Comparative Toxicogenomics Database
This database curates links between chemicals and genes. Its gene-to-gene pairs are inferred by rule, often only because both genes are linked to the same chemical, so the cited papers may not show a direct effect.

OAZ1 has its state changed by AQP7 [PMID 11972053, 32406909]; AQP9 [PMID 11972053, 19341753, 32406909]; AS3MT [PMID 28537708, 32406909]; CTSL [PMID 23968587, 32406909]; GSTO1 [PMID 16930657, 32406909]; PNP [PMID 12928150, 19248796, 32406909]; SLCO1B1 [PMID 16479312, 32406909].
OAZ1 is affected by 17beta-hydroxy-17-methylestra-4,9,11-trien-3-one [PMID 17010196]; 2-palmitoylglycerol [PMID 37199045]; Delta(9)-tetrahydrocannabinol [PMID 29691375]; Selenium [PMID 19244175]; acrylamide [PMID 32763439]; all-trans-retinoic acid [PMID 33167477]; aristolochic acid A [PMID 33212167]; arsenite(3-) [PMID 32406909]; benzo[a]pyrene [PMID 27901495]; bisphenol A [PMID 21786754, 30903817]; chloropicrin [PMID 26352163]; cobalt dichloride [PMID 17553155]; deguelin [PMID 33512557]; fenpyroximate [PMID 33512557]; folic acid [PMID 21867686]; hydralazine [PMID 17183730]; menadione [PMID 20044591]; pinosylvin [PMID 23333577]; pyrimidifen [PMID 33512557]; rotenone [PMID 33512557]; sunitinib [PMID 31533062]; tebufenpyrad [PMID 33512557]; tert-butyl hydroperoxide [PMID 15336504]; valproic acid [PMID 17183730, 23179753].
OAZ1 is in a complex with G3BP1.